Alendronate
Gallus gallus, Comparative Toxicogenomics Database, MeSH D019386

Alendronate results in decreased expression of mRNA:
- COL1A2, CTSK, IL10, SOST, SPP1, TNFRSF11A (PMID 37652309)

Alendronate results in increased expression of mRNA:
- IL6, NFKB1, TNFRSF11B (PMID 37652309)

Effects on cell and tissue processes:
- Alendronate results in decreased bone growth, in Chick Embryo, Skeleton, Metatarsal Bones, Radius, Ulna, Humerus (PMID 37652309)
- Alendronate results in increased negative regulation of bone mineralization involved in bone maturation, in Chick Embryo, Skeleton, Tibia, Femur, Humerus (PMID 37652309)
